Caption: In the DFU, KCs sense an elevated inflammatory environment through cell surface receptors. Receptor (RAGE, IL1R, TNFR, TLR4, etc.) activation initiates signalling through MAPK pathways. These pathways culminate in the activation of ERKs, p38 MAPKs and/or SAPK/JNKs, which can activate RSK1 (RPS6KA1) and MSK1 (RPS6KA5) by phosphorylating multiple sites. MSK1 then phosphorylates specific sets of transcription factors (TFs) which regulate the expression of genes, whose products regulate inflammation, migration or responses to stress (ROS or genotoxicity). MSK1 also has several autophosphorylation sites that are regulated by cofactor associations and structural changes. In the RPPA data, we observed decreased phosphorylation of Ser 380 in MSK1, which is an indication of reduced ERK1/2 and p38a activity
Paper: Folinic Acid Improves Healing of Diabetic Foot Ulcers. Glenn D. Hoke, et al. Wound Repair Regen. 2026 Mar 07;34(2). PMC12967698, F6
Pathway figure: In the DFU, KCs sense an elevated inflammatory environment through cell surface receptors
